# TRIM31 (tripartite motif containing 31)

Organism: Homo sapiens
Source: UbiBrowser, known E3 ligase substrates

E3 family: RING

Substrates (6):
- MAP3K7 (mitogen-activated protein kinase kinase kinase 7): Furthermore, TRIM31 interacted with and ubiquitinated transforming growth factor-beta-activated kinase-1 (TAK1), resulting in TAK1 activation and subsequent induction of NF-kappaB signaling; PMID 33016203
- MAVS (mitochondrial antiviral signaling protein): TRIM31 interacted with MAVS and catalyzed the Lys63 (K63)-linked polyubiquitination of Lys10, Lys311 and Lys461 on MAVS.; PMID 27992402
- NLRP3 (NLR family pyrin domain containing 3): TRIM31 inhibits NLRP3 inflammasome and pyroptosis of retinal pigment epithelial cells through ubiquitination of NLRP3; PMID 32716108
- TIGAR (TP53 induced glycolysis regulatory phosphatase): TRIM31 interacted with TIGAR and promoted the polyubiquitination of TIGAR, consequently facilitated its degradation in a proteasome-dependent pathway; PMID 34218200
- TRAF2 (TNF receptor associated factor 2): TRIM31 upregulated the level of nuclear p65 by catalyzing the K63-linked polyubiquitination of TRAF2 and promoted the activation of NF-κB; PMID 29930725
- TRIM31 (tripartite motif containing 31)
